CREBBP/EP300
Signalling relations curated in SPIKE. Organism: Homo sapiens.
CREBBP has intrinsic histone acetyltransferase activity and also acts as a scaffold to stabilize additional protein interactions with the transcription complex. This protein acetylates both histone and non-histone proteins. This protein shares regions of very high-sequence similarity with protein EP300 in its bromodomain, cysteine-histidine-rich regions, and histone acetyltransferase domain

Family with members: CREBBP, EP300